# Pericytes
Organism: Homo sapiens
Source: PanglaoDB, cell type

Members (64):
ABCC9, ACTA2, ADM, ALPL, ANGPT1, ANGPT2, ANPEP, AOC3, ASPN, ATP13A5, CCN2, CD248, COG7, COL1A1, COLEC11, COX4I2, CSPG4, CYGB, DES, DLK1, ECM1, EMID1, FABP4, FOXC1, GLI1, GNB4, GPIHBP1, HEYL, HIGD1B, HSD11B1, ICAM1, IFITM1, INPP4B, KCNJ8, LHFPL6, MCAM, MFGE8, MSX1, MXRA8, MYO1B, NDUFA4L2, NOTCH3, NR1H3, NT5E, P2RY14, PDE5A, PDGFRB, PDZD2, PECAM1, POSTN
PTH1R, RARRES2, REM1, RGS5, SERPING1, SLC38A11, STEAP4, TBX18, TEK, VEGFA, VIM, VPS51, VTN, ZIC1